iECW_1372: Alternate Carbon source
Organism: Escherichia coli W
4 reactions and 6 genes.

1. D Galactosamine 6 phosphate isomerase (ACGAL6PISO)
   N Acetyl D galactosamine 6 phosphate + H2O => D Galactosamine 6 phosphate + Ammonium  (cytosol)
   Genes: agaI [ECW_m3411]

2. N Acetyl D Galactosamine 6 phosphate isomerase (GALAM6PISO), EC 5.3.1.-
   D Galactosamine 6 phosphate + H2O => Ammonium + D-Tagatose 6-phosphate  (cytosol)
   Genes: agaI [ECW_m3411]

3. Raffinose hydrolase (RAFHpp), EC 3.2.1.26
   H2O + Raffinose => D-Fructose + Melibiose  (periplasm)
   Genes: cobU [ECW_m2165]

4. D Galactosamine transport via PEPPyr  periplasm (GALAMPTSpp)
   D Galactosamine [periplasm] + Phosphoenolpyruvate [cytosol] => D Galactosamine 6 phosphate [cytosol] + Pyruvate [cytosol]
   Genes: agaF [ECW_m3404] and agaB [ECW_m3408] and agaC [ECW_m3409] and agaD [ECW_m3410]

Genes: agaI, cobU, agaF, agaB, agaC, agaD